MNXR165774: anthocyanin 6''-O-malonyltransferase

Reaction: malonyl-CoA + an anthocyanidin 3-O-beta-D-glucoside = an anthocyanidin 3-O-(6-O-malonyl-beta-D-glucoside) + CoA
Mass and charge balanced.
Compounds:
- malonyl-CoA (MNXM1106093; chebi:57384), C24H33N7O19P3S, charge -5, SMILES CC(C)(COP(=O)([O-])OP(=O)([O-])OC[C@H]1O[C@@H](N2C=NC3=C2N=CN=C3N)[C@H](O)[C@@H]1OP(=O)([O-])[O-])[C@@H](O)C(=O)NCCC(=O)NCCSC(=O)CC(=O)[O-]
- an anthocyanidin 3-O-beta-D-glucoside (MNXM738235; chebi:16307), C21H19O10*2, charge 1, SMILES [*]C1=CC(C2=[O+]C3=C(C=C2O[C@@H]2O[C@H](CO)[C@@H](O)[C@H](O)[C@H]2O)C(O)=CC(O)=C3)=CC([*])=C1O
- an anthocyanidin 3-O-(6-O-malonyl-beta-D-glucoside) (MNXM726481; chebi:84163), C24H20O13*2, charge 0, SMILES [*]C1=CC(C2=[O+]C3=C(C=C2O[C@@H]2O[C@H](COC(=O)CC(=O)[O-])[C@@H](O)[C@H](O)[C@H]2O)C(O)=CC(O)=C3)=CC([*])=C1O
- CoA (MNXM727276; chebi:57287), C21H32N7O16P3S, charge -4, SMILES CC(C)(COP(=O)([O-])OP(=O)([O-])OC[C@H]1O[C@@H](N2C=NC3=C2N=CN=C3N)[C@H](O)[C@@H]1OP(=O)([O-])[O-])[C@@H](O)C(=O)NCCC(=O)NCCS
EC numbers: 2.3.1.171 (anthocyanin 6''-O-malonyltransferase)

The same reaction in each source database:
- Rhea 16025: an anthocyanidin 3-O-beta-D-glucoside + malonyl-CoA = an anthocyanidin 3-O-(6-O-malonyl-beta-D-glucoside) + CoA
